The cooperation between M and P proteins to inhibit different Jak-Stat-pathway steps
Lyssavirus matrix protein cooperates with phosphoprotein to modulate the Jak-Stat pathway. Florian Sonthonnax, et al. Sci Rep. 2019;9:12171. PMC6704159, F7

Model of the cooperation between M and P proteins to inhibit different Jak-Stat-pathway steps. (A) At infection onset, before the IFN response is triggered and IFNα binds to its receptor (IFNR), JAK1 and STAT1 are not phosphorylated. Then, both RABV M (red) and P (purple) proteins can interact with JAK1, although M-STAT is favoured. Only the mutant 2P (pink) but not 4M (orange) interact with JAK1 (phosphorylated or not). (B) In the presence of IFNα, JAK1 is phosphorylated which lead to the phosphorylation of STAT1 and translocation in the nucleus of STAT phosphorylated dimers and finally activation of ISRE promotors and increase of transcription of corresponding genes (ex: ISG15, MxA, IFNβ1 and Tyk2). This is inhibited in the context of a RABV infection by both M and P proteins. Neither the mutant 2P nor 4M are able to interact with STAT1 (phosphorylated or not). Less than 30 min after IFN stimulation (1), the M protein blocked JAK1 phosphorylation and then STAT1 phosphorylation. 30 min after the initial stimulation (2), P destabilises M-JAK1 and the M protein switches towards pSTAT1 interaction, which then enhances the capacity of P protein to also switch towards pSTAT1 interaction and inhibit the translocation of phosphorylated STAT dimers. (C) Several hours later, P and M proteins tend to interact preferentially with JAK1, although the initially high P/JAK1 levels were never again reached.

Possible Homo sapiens genes, matched automatically to the figure's text: IFNR, JAK1, STAT1, ISG15, TYK2
Possible Mus musculus genes, matched automatically to the figure's text: Ifna, Jak1, Stat1, Isg15, Tyk2
